Causal BN learned from breast cancer cases for the ErbB pathway
Modeling the Altered Expression Levels of Genes on Signaling Pathways in Tumors As Causal Bayesian Networks. Richard Neapolitan, et al. Cancer Inform. 2014;13:77-84. PMC4051800, F6

The causal BN learned from breast cancer cases for the ErbB pathway.

Possible Homo sapiens genes, matched automatically to the figure's text: PLCG2, ABL2, ABL1, HBEGF, PLCG1, CRK, AREG, ARAF, CDKN1B, CBLB, CBLC, MAPK10, CBL, NRAS, BAD, RAF1, PIK3R1, PIK3R3, MAP2K2, PIK3R2, EGF, SOS2, KRAS, SRC, ERBB2, CAMK2D, SOS1, PTK2, ELK1, CAMK2G, GRB2, MAPK3, NCK1, ERBB3, ERBB4, MAPK9, JUN, PRKCG, PRKCA, EREG, NCK2, CRKL, MAPK1, BRAF, EGFR, AKT3, MYC, NRG2, PIK3CG, AKT2, SHC2, MAP2K7, PIK3CA, GAB1, PAK3, NRG1, PAK1, SHC3, TGFA, AKT1, PAK2, EIF4EBP1, BTC, HRAS, NRG4, NRG3
